Phenylalanine, tyrosine and tryptophan biosynthesis (pathway)

ModelSEED model template for fungi. Each reaction is followed by the functional roles that bring it into a model.

H+ + Pretyrosine => H2O + CO2 + L-Phenylalanine (rxn00490; conditional)
  requires: Arogenate dehydratase (EC 4.2.1.91)
H2O + NAD + L-Phenylalanine <=> NADH + NH3 + H+ + Phenylpyruvate (rxn00487; conditional)
Pyruvate + L-Phenylalanine <=> L-Alanine + Phenylpyruvate (rxn00491; conditional)
  requires: phenylalanine(histidine) transaminase (EC 2.6.1.58)
2-Oxoglutarate + L-Phenylalanine <=> L-Glutamate + Phenylpyruvate (rxn00493; conditional)
  requires: Biosynthetic Aromatic amino acid aminotransferase alpha (EC 2.6.1.57) OR Aromatic amino acid aminotransferase gamma (EC 2.6.1.57) OR (Biosynthetic Aromatic amino acid aminotransferase beta (EC 2.6.1.57) AND Histidinol-phosphate aminotransferase (EC 2.6.1.9)) OR Periplasmic aromatic amino acid aminotransferase beta precursor (EC 2.6.1.57) OR Aromatic-amino-acid aminotransferase (EC 2.6.1.57) OR tyrosine transaminase (EC 2.6.1.5)
2-Oxoglutarate + Pretyrosine <=> L-Glutamate + Prephenate (rxn05036; conditional)
H+ + Prephenate => H2O + CO2 + Phenylpyruvate (rxn01000; conditional)
  requires: Prephenate dehydratase (EC 4.2.1.51) OR Cyclohexadienyl dehydratase (EC 4.2.1.51)(EC 4.2.1.91)
NAD + Pretyrosine => NADH + CO2 + L-Tyrosine (rxn00525; conditional)
  requires: Arogenate dehydrogenase (EC 1.3.1.43)
H2O + O2 + L-Tyrosine <=> NH3 + H2O2 + p-hydroxyphenylpyruvate (rxn00522; conditional)
2-Oxoglutarate + L-Tyrosine <=> L-Glutamate + p-hydroxyphenylpyruvate (rxn00527; conditional)
  requires: Aspartate aminotransferase (EC 2.6.1.1) OR Biosynthetic Aromatic amino acid aminotransferase alpha (EC 2.6.1.57) OR Aromatic amino acid aminotransferase gamma (EC 2.6.1.57) OR (Biosynthetic Aromatic amino acid aminotransferase beta (EC 2.6.1.57) AND Histidinol-phosphate aminotransferase (EC 2.6.1.9)) OR tyrosine transaminase (EC 2.6.1.5)
NADP + Pretyrosine => NADPH + CO2 + L-Tyrosine (rxn00526; conditional)
  requires: Arogenate dehydrogenase (EC 1.3.1.43)
Oxaloacetate + Pretyrosine <=> L-Aspartate + Prephenate (rxn01270; conditional)
  requires: Biosynthetic Aromatic amino acid aminotransferase alpha (EC 2.6.1.57) OR Aromatic amino acid aminotransferase gamma (EC 2.6.1.57) OR Periplasmic aromatic amino acid aminotransferase beta precursor (EC 2.6.1.57) OR Biosynthetic Aromatic amino acid aminotransferase beta (EC 2.6.1.57)
NAD + Prephenate => NADH + CO2 + p-hydroxyphenylpyruvate (rxn01268; conditional)
  requires: Cyclohexadienyl dehydrogenase (EC 1.3.1.12)(EC 1.3.1.43) OR Prephenate and/or arogenate dehydrogenase (unknown specificity) (EC 1.3.1.12)(EC 1.3.1.43) OR Prephenate dehydrogenase (EC 1.3.1.12)
H2O + Phosphoenolpyruvate + D-Erythrose4-phosphate => Phosphate + DAHP (rxn01332; conditional)
  requires: 2-keto-3-deoxy-D-arabino-heptulosonate-7-phosphate synthase II (EC 2.5.1.54) AND 2-keto-3-deoxy-D-arabino-heptulosonate-7-phosphate synthase I alpha (EC 2.5.1.54) AND 2-keto-3-deoxy-D-arabino-heptulosonate-7-phosphate synthase I beta (EC 2.5.1.54)
DAHP => Phosphate + 5-Dehydroquinate (rxn02212; conditional)
  requires: 3-dehydroquinate synthase (EC 4.2.3.4) OR 3,7-dideoxy-D-threo-hepto-2, 6-diulosonate synthase (EC 4.2.3.-)
5-Dehydroquinate => H2O + 3-Dehydroshikimate (rxn02213; conditional)
  requires: 3-dehydroquinate dehydratase I (EC 4.2.1.10) OR 3-dehydroquinate dehydratase II (EC 4.2.1.10) OR 3-dehydroquinate dehydratase (EC 4.2.1.10)
3-Dehydroshikimate => H2O + Protocatechuate (rxn01188; conditional)
  requires: 3-dehydroshikimate dehydratase
NAD + Quinate <=> NADH + H+ + 5-Dehydroquinate (rxn01363; conditional)
  requires: quinate dehydrogenase (EC 1.1.1.24) OR quinate/shikimate dehydrogenase (EC 1.1.1.282)
NADP + Quinate <=> NADPH + H+ + 5-Dehydroquinate (rxn04661; conditional)
  requires: quinate/shikimate dehydrogenase (EC 1.1.1.282)
Pyrroloquinoline-quinone + Quinate => 5-Dehydroquinate + PQQH2 (rxn01364; conditional)
  requires: Quinate/shikimate dehydrogenase [Pyrroloquinoline-quinone] (EC 1.1.99.25) OR quinate dehydrogenase (quinone) (EC 1.1.5.8)
ATP + Shikimate <=> ADP + H+ + 3-phosphoshikimate (rxn01739; conditional)
  requires: Shikimate kinase I (EC 2.7.1.71) OR Shikimate kinase II (EC 2.7.1.71) OR Shikimate kinase III (EC 2.7.1.71) OR shikimate kinase (EC 2.7.1.71)
Phosphoenolpyruvate + 3-phosphoshikimate <=> Phosphate + 5-O--1-Carboxyvinyl-3-phosphoshikimate (rxn02476; conditional)
  requires: 5-Enolpyruvylshikimate-3-phosphate synthase (EC 2.5.1.19)
5-O--1-Carboxyvinyl-3-phosphoshikimate => Phosphate + Chorismate (rxn01255; conditional)
  requires: Chorismate synthase (EC 4.2.3.5)
NH3 + Chorismate => H2O + Pyruvate + H+ + Anthranilate (rxn00726; conditional)
  requires: Anthranilate synthase, aminase component (EC 4.1.3.27) AND Anthranilate synthase, amidotransferase component (EC 4.1.3.27)
Anthranilate + PRPP => PPi + N-5-phosphoribosyl-anthranilate (rxn00791; conditional)
  requires: Anthranilate phosphoribosyltransferase (EC 2.4.2.18)
N-5-phosphoribosyl-anthranilate <=> 1-(2-carboxyphenylamino)-1-deoxyribulose 5-phosphate (rxn02508; conditional)
  requires: Phosphoribosylanthranilate isomerase (EC 5.3.1.24)
H+ + 1-(2-carboxyphenylamino)-1-deoxyribulose 5-phosphate => H2O + CO2 + Indoleglycerol phosphate (rxn02507; conditional)
  requires: Indole-3-glycerol phosphate synthase (EC 4.1.1.48)
Indoleglycerol phosphate <=> Glyceraldehyde3-phosphate + indol (rxn01682; conditional)
  requires: (Tryptophan synthase beta chain (EC 4.2.1.20) AND Tryptophan synthase alpha chain (EC 4.2.1.20)) OR indole-3-glycerol-phosphate lyase (EC 4.1.2.8)
L-Serine + indol => H2O + L-Tryptophan (rxn00474; conditional)
  requires: Tryptophan synthase beta chain (EC 4.2.1.20) AND Tryptophan synthase alpha chain (EC 4.2.1.20)
L-Serine + Indoleglycerol phosphate => H2O + L-Tryptophan + Glyceraldehyde3-phosphate (rxn01964; conditional)
  requires: Tryptophan synthase beta chain (EC 4.2.1.20) AND Tryptophan synthase alpha chain (EC 4.2.1.20)
NADP + Shikimate <=> NADPH + H+ + 3-Dehydroshikimate (rxn01740; conditional)
  requires: Shikimate 5-dehydrogenase I alpha (EC 1.1.1.25) OR Quinate/shikimate 5-dehydrogenase I delta (EC 1.1.1.25) OR Shikimate/quinate 5-dehydrogenase I beta (EC 1.1.1.282) OR Shikimate 5-dehydrogenase (EC 1.1.1.25) OR Shikimate 5-dehydrogenase I gamma (EC 1.1.1.25) OR shikimate dehydrogenase (EC 1.1.1.25) OR quinate/shikimate dehydrogenase (EC 1.1.1.282)
NAD + Shikimate <=> NADH + H+ + 3-Dehydroshikimate (rxn04662; conditional)
  requires: quinate/shikimate dehydrogenase (EC 1.1.1.282)
Pyrroloquinoline-quinone + Shikimate <=> PQQH2 + 3-Dehydroshikimate (rxn01742; conditional)
  requires: quinate dehydrogenase (quinone) (EC 1.1.5.8)
H2O + O2 + L-Phenylalanine <=> NH3 + H2O2 + Phenylpyruvate (rxn00488; conditional)
L-Glutamine + Chorismate => Pyruvate + L-Glutamate + H+ + Anthranilate (rxn00727; conditional)
  requires: Anthranilate synthase, aminase component (EC 4.1.3.27) AND Anthranilate synthase, amidotransferase component (EC 4.1.3.27)
Chorismate => Prephenate (rxn01256; conditional)
  requires: Chorismate mutase III (EC 5.4.99.5) OR Chorismate mutase II (EC 5.4.99.5) OR Chorismate mutase (EC 5.4.99.5) OR Periplasmic chorismate mutase I precursor (EC 5.4.99.5)
NADP + Prephenate => NADPH + CO2 + p-hydroxyphenylpyruvate (rxn01269; conditional)
  requires: Cyclohexadienyl dehydrogenase (EC 1.3.1.12)(EC 1.3.1.43) OR Prephenate and/or arogenate dehydrogenase (unknown specificity) (EC 1.3.1.12)(EC 1.3.1.43) OR Prephenate dehydrogenase (EC 1.3.1.12)
O2 + L-Phenylalanine + Tetrahydrobiopterin => H2O + L-Tyrosine + Dihydrobiopterin (rxn01315; conditional)
  requires: Phenylalanine-4-hydroxylase (EC 1.14.16.1)